Biomodulatory Approaches to Photodynamic Therapy for Solid Tumors
Biomodulatory Approaches to Photodynamic Therapy for Solid Tumors. Sanjay Anand, et al. Cancer Lett. ;326(1):8-16. PMC3459352, F1

Pretreatment with an agent such as Vit D (step 1) leads to increased activity of the heme synthesis pathway. When ALA is given (step 2), more PpIX is produced. Light exposure (step 3) excites PpIX, generates free radicals, and initiates apoptosis (step 4). ALA, 5-aminolevulinic acid. Enzymes of the heme pathway: PBGD, porphobilinogen deaminase; CPO, coproporphyrinogen oxidase; FC, ferrochelatase. PpIX, protoporphyrin IX.
